Candidate Homo sapiens genes, from OCR of the figure and alias matching: FAS, ACO1, ACO2

Caption: Overview of the pathways involved in odd and even fatty acid production including the link with the TCA and methyl citrate cycles in Yarrowia lipolytica. Propionate is activated by the cytosolic acyl-CoA synthase (ACS1) to form the propionyl-CoA which is transported into mitochondria to enter the methyl citrate pathway. Propionate is condensed with oxaloacetate to form 2-methyl citrate by 2-methylcitrate synthase probably encoded by CIT2 (CIT2, YALI0E02684g). 2-Methyl citrate dehydratase removes an H2O to form 2-methyl aconitate by 2-methyl citrate dehydratase (PHD1, YALI0F02497), then is hydrated to form 2-methyl isocitrate probably by the aconitase (ACO1, YALI0D09361g; ACO2, YALI0E14949g), which is cleaved by 2-methyl isocitrate lyase (YALI0F31999g) to give succinate and pyruvate. Glucose undergoes glycolysis and enters the mitochondria as a form of pyruvate to be used in the TCA cycle. Mitochondrial pyruvate is condensed with oxaloacetate by citrate synthase (CIT1, YALI0E00638g) to form citrate which can be exported to cytosol. The cytosolic citrate is transformed by the ATP-citrate lyase (subunit a, ACL1, YALI0E34793g and subunit b, ACL2, YALI0D24431g) into acetyl-CoA. Acetyl-CoA is then converted into malonyl-CoA by the acetyl-CoA carboxylase (ACC1, YALI0C11407g) as the first step of fatty acid synthesis. Acetyl-CoA and malonyl-CoA are condensed by the fatty-acid synthase complex (FAS; subunit beta, FAS1, YALI0B15059g and subunit alpha, FAS2, YALI0B19382g) for the production of even fatty acids, while acetyl-CoA and propionyl-CoA are condensed for the production of odd fatty acids
Paper: Optimization of odd chain fatty acid production by Yarrowia lipolytica. Young-Kyoung Park, et al. Biotechnol Biofuels. 2018;11:158. PMC5991449, F3
Pathway figure: Overview of the pathways involved in odd and even fatty acid production including the link with the TCA and methyl citrate cycles in Yarrowia lipolytica
